Pathway: lipid IV(A) biosynthesis
Organism: Shewanella piezotolerans (strain WP3 / JCM 13877)

Class: Glycolipid biosynthesis

Sub-pathway: lipid IV(A) from (3R)-3-hydroxytetradecanoyl-[acyl-carrier-protein] and UDP-N-acetyl-alpha-D-glucosamine
Step 2 of 6: UDP-3-O-acyl-N-acetylglucosamine deacetylase, gene lpxC (swp_2236), UniProt B8CNL6, EC 3.5.1.108
  a UDP-3-O-[(3R)-3-hydroxyacyl]-N-acetyl-alpha-D-glucosamine + H2O = a UDP-3-O-[(3R)-3-hydroxyacyl]-alpha-D-glucosamine + acetate [RHEA:67816]
  Cofactors: Zn(2+)
  Function: Catalyzes the hydrolysis of UDP-3-O-myristoyl-N-acetylglucosamine to form UDP-3-O-myristoylglucosamine and acetate, the committed step in lipid A biosynthesis.
  Evidence for the pathway: by sequence model
Step 4 of 6: UDP-2,3-diacylglucosamine hydrolase, gene lpxH (swp_3266), UniProt B8CRG2, EC 3.6.1.54
  UDP-2-N,3-O-bis[(3R)-3-hydroxytetradecanoyl]-alpha-D-glucosamine + H2O = 2-N,3-O-bis[(3R)-3-hydroxytetradecanoyl]-alpha-D-glucosaminyl 1-phosphate + UMP + 2 H(+) [RHEA:25213]
  Cofactors: Mn(2+)
  Location: Cell inner membrane; Peripheral membrane protein; Cytoplasmic side
  Function: Hydrolyzes the pyrophosphate bond of UDP-2,3-diacylglucosamine to yield 2,3-diacylglucosamine 1-phosphate (lipid X) and UMP by catalyzing the attack of water at the alpha-P atom. Involved in the biosynthesis of lipid A, a phosphorylated glycolipid that anchors the lipopolysaccharide to the outer membrane of the cell.
  Evidence for the pathway: by sequence model
Step 6 of 6: Tetraacyldisaccharide 4'-kinase, gene lpxK (swp_2278), UniProt B8CNQ5, EC 2.7.1.130
  a lipid A disaccharide + ATP = a lipid IVA + ADP + H(+) [RHEA:67840]
  Function: Transfers the gamma-phosphate of ATP to the 4'-position of a tetraacyldisaccharide 1-phosphate intermediate (termed DS-1-P) to form tetraacyldisaccharide 1,4'-bis-phosphate (lipid IVA).
  Evidence for the pathway: by sequence model
